Curated chemical-gene interactions, Comparative Toxicogenomics Database
Organism: Cavia porcellus

Effects on cell and tissue processes:
- [Sarin affects sphingolipid metabolic process] which results in decreased abundance of the compound, in Hippocampus (PMID 33253782)

Compound: dihydrosphingosine 1-phosphate (MeSH C060504)
